Pathway figure: STRING-based protein-protein interaction network of the 20 differentially expressed proteins
Paper: Proteomic analysis identifies novel molecular signatures and immune-metabolic pathways in rheumatoid arthritis-associated interstitial lung disease. Wei Cui, et al. Biomed Rep. 2025 Dec;23(6). PMC12555111, F5
Text mining of the figure suggests these Homo sapiens genes: CTSL, MMP7, AREG, CCL19, CCL11, SDC1, IL36G, IGF1R, INS, EPCAM, CRTAM, IL31, IL7, IL2RB, F3, TFPI, EDA, SHH, GAS1, CA9

Caption: STRING-based protein-protein interaction network of the 20 differentially expressed proteins. Lines connecting two proteins represent a biological functional correlation. The thickness of the edges indicates the combined interaction scores, which exceeded the 0.7 confidence threshold. TFPI, tissue factor pathway inhibitor; CA9, carbonic anhydrase IX; Gas1, growth arrest-specific gene 1; EDA, ectodysplasin
